ARID3A: innate immunity interactions
Curated in InnateDB. Organism: Homo sapiens.

- APP interacts with ARID3A (physical association). protein array, PMID 21832049
- ARID3A interacts with ELAVL1 (physical association; ARID3A rna). anti bait coimmunoprecipitation, epithelial cell, cervical cancer cell line, PMID 19322201